Left side:
- (8S)-8-amino-7-oxononanoate [(8S)-8-amino-7-oxononanoic acid zwitterion]: CHEBI:149468; formula C9H17NO3, charge 0; SMILES C[C@H]([NH3+])C(=O)CCCCCC(=O)[O-]
- L-lysyl-[protein]: GENERIC:9752; reactive part L-lysine residue (CHEBI:29969)
- NADPH [NADPH(4−)]: CHEBI:57783; formula C21H26N7O17P3, charge -4; SMILES NC(=O)C1=CN([C@@H]2O[C@H](COP(=O)([O-])OP(=O)([O-])OC[C@H]3O[C@@H](n4cnc5c(N)ncnc54)[C@H](OP(=O)([O-])[O-])[C@@H]3O)[C@@H](O)[C@H]2O)C=CC1
- H(+) [hydron]: CHEBI:15378; formula H, charge 1; SMILES [H+]
Right side:
- N(6)-[(2S,3R)-2-amino-8-carboxyoctan-3-yl]-L-lysyl-[protein]: GENERIC:16405; reactive part N(6)-[(2S,3R)-2-amino-8-carboxyoctan-3-yl]-L-lysine residue (CHEBI:149472)
- NADP(+) [NADP(3−)]: CHEBI:58349; formula C21H25N7O17P3, charge -3; SMILES NC(=O)c1ccc[n+]([C@@H]2O[C@H](COP(=O)([O-])OP(=O)([O-])OC[C@H]3O[C@@H](n4cnc5c(N)ncnc54)[C@H](OP(=O)([O-])[O-])[C@@H]3O)[C@@H](O)[C@H]2O)c1
- H2O [water]: CHEBI:15377; formula H2O, charge 0; SMILES O
Reaction SMILES (left to right): C[C@H]([NH3+])C(=O)CCCCCC(=O)[O-].*N[C@@H](CCCC[NH3+])C(*)=O.NC(=O)C1=CN([C@@H]2O[C@H](COP(=O)([O-])OP(=O)([O-])OC[C@H]3O[C@@H](N4C=NC5=C4N=CN=C5N)[C@H](OP(=O)([O-])[O-])[C@@H]3O)[C@@H](O)[C@H]2O)C=CC1.[H+]>>*N[C@@H](CCCC[NH2+][C@H](CCCCCC(=O)[O-])[C@H](C)[NH3+])C(*)=O.NC(=O)C1=CC=C[N+]([C@@H]2O[C@H](COP(=O)([O-])OP(=O)([O-])OC[C@H]3O[C@@H](N4C=NC5=C4N=CN=C5N)[C@H](OP(=O)([O-])[O-])[C@@H]3O)[C@@H](O)[C@H]2O)=C1.[H]O[H]
Status: approved, chemically balanced.

Enzymes curated in Swiss-Prot (2 proteins, 2 organisms):
- Haloferax mediterranei (strain ATCC 33500 / DSM 1411 / JCM 8866 / NBRC 14739 / NCIMB 2177 / R-4) (Halobacterium mediterranei): bioU, (S)-8-amino-7-oxononanoate synthase BioU (I3R9K3; physiological direction left-to-right; curator inference; PMID:32042199)
- Synechocystis sp. (strain ATCC 27184 / PCC 6803 / Kazusa): bioU, (S)-8-amino-7-oxononanoate synthase BioU (Q55650; physiological direction left-to-right; curator inference; PMID:32042199)

Literature: PMID:32042199

These participants make up RHEA:63664: (8S)-8-amino-7-oxononanoate + L-lysyl-[protein] + NADPH + H(+) = N(6)-[(2S,3R)-2-amino-8-carboxyoctan-3-yl]-L-lysyl-[protein] + NADP(+) + H2O
Cross-references: MetaCyc RXN-21307
Comment: RHEA:63664 part of RHEA:63660
